Pathway figure: The Hedgehog Pathway in Cholangiocarcinoma
Paper: The Role of the Hedgehog Pathway in Cholangiocarcinoma. Giulia Anichini, et al. Cancers (Basel). 2021 Oct;13(19):4774. PMC8507550, F2
Automatic matches of the figure's words to Homo sapiens gene names (unchecked): CDH2, SMO, SOX2, NANOG, PLK2
Automatic matches of the figure's words to Mus musculus gene names (unchecked): Cdh2, Smo, Sox2, Nanog, Plk2

Caption: Schematic representation of the Hedgehog pathway and its functions in CCA. The HH signaling regulates growth, survival, stemness, and invasiveness in cholangiocarcinoma cells. HH pathway antagonists used in CCA preclinical studies are acting at the level of SHH (5E1 anti-SHH antibody), SMO (vismodegib, cyclopamine, BMS-833923), and the GLI (GANT61). They have been tested alone or in combination with other targeted molecules (U0126) or with chemotherapeutic drugs (gemcitabine, cisplatin) in vitro and in vivo. Proteins that are illustrated as HH downstream targets have been demonstrated to be modulated directly by transcriptional binding of GLI (DR4, PLK2) or as a final effect of the pharmacological inhibition of the HH cascade in CCA cells.
